Characterization of two acetyltransferase genes in the pyripyropene biosynthetic gene cluster from Penicillium coprobium
Characterization of two acetyltransferase genes in the pyripyropene biosynthetic gene cluster from Penicillium coprobium . Jie Hu, et al. Biotechnol Biotechnol Equip. 2014 Sep 3;28(5):818-826. PMC4434069, F4

Proposed biosynthetic pathway for pyripyropene A. Steps (1)–(8) were reported previously by Itoh et al.[] Based on the results of bioconversion, the next steps were deduced to be acetylation by AT-1 and AT-2 and hydroxylation by two P450s.

Text mining of the figure suggests these Homo sapiens genes: BRCA2, FANCD2, PSEN1, ALPL, AGTR2, PGR-AS1, SLC33A1
